TRNA-queuosine biosynthesis in Buchnera aphidicola subsp. Acyrthosiphon pisum (strain Tuc7)

Class: tRNA modification

Member: S-adenosylmethionine:tRNA ribosyltransferase-isomerase, gene queA (BUAPTUC7_131), UniProt B8D737, EC 2.4.99.17
  7-aminomethyl-7-carbaguanosine(34) in tRNA + S-adenosyl-L-methionine = epoxyqueuosine(34) in tRNA + adenine + L-methionine + 2 H(+) [RHEA:32155]
  Location: Cytoplasm
  Function: Transfers and isomerizes the ribose moiety from AdoMet to the 7-aminomethyl group of 7-deazaguanine (preQ1-tRNA) to give epoxyqueuosine (oQ-tRNA).
  Evidence for the pathway: by sequence model
Member: Queuine tRNA-ribosyltransferase, gene tgt (BUAPTUC7_132), UniProt B8D738, EC 2.4.2.29
  7-aminomethyl-7-carbaguanine + guanosine(34) in tRNA = 7-aminomethyl-7-carbaguanosine(34) in tRNA + guanine [RHEA:24104]
  Cofactors: Zn(2+)
  Evidence for the pathway: by sequence model
